TDP-alpha-D-glucose + D-glucose 6-phosphate = 5-methyl-UDP + alpha,alpha-trehalose 6-phosphate + H(+)
Rhea reaction RHEA:53888

Participants:
- TDP-alpha-D-glucose [TDP-α-D-glucose(2−)]: CHEBI:137931; formula C16H24N2O17P2, charge -2; SMILES Cc1cn([C@@H]2O[C@H](COP(=O)([O-])OP(=O)([O-])O[C@H]3O[C@H](CO)[C@@H](O)[C@H](O)[C@H]3O)[C@@H](O)[C@H]2O)c(=O)[nH]c1=O
- D-glucose 6-phosphate [D-glucopyranose 6-phosphate(2−)]: CHEBI:61548; formula C6H11O9P, charge -2; SMILES O=P([O-])([O-])OC[C@H]1OC(O)[C@H](O)[C@@H](O)[C@@H]1O
- 5-methyl-UDP [TDP(3−)]: CHEBI:61417; formula C10H13N2O12P2, charge -3; SMILES Cc1cn([C@@H]2O[C@H](COP(=O)([O-])OP(=O)([O-])[O-])[C@@H](O)[C@H]2O)c(=O)[nH]c1=O
- alpha,alpha-trehalose 6-phosphate [α,α-trehalose 6-phosphate(2−)]: CHEBI:58429; formula C12H21O14P, charge -2; SMILES O=P([O-])([O-])OC[C@H]1O[C@H](O[C@H]2O[C@H](CO)[C@@H](O)[C@H](O)[C@H]2O)[C@H](O)[C@@H](O)[C@@H]1O
- H(+) [hydron]: CHEBI:15378; formula H, charge 1; SMILES [H+]
Reaction SMILES (left to right): CC1=CN([C@@H]2O[C@H](COP(=O)([O-])OP(=O)([O-])O[C@H]3O[C@H](CO)[C@@H](O)[C@H](O)[C@H]3O)[C@@H](O)[C@H]2O)C(=O)NC1=O.O=P([O-])([O-])OC[C@H]1OC(O)[C@H](O)[C@@H](O)[C@@H]1O>>CC1=CN([C@@H]2O[C@H](COP(=O)([O-])OP(=O)([O-])[O-])[C@@H](O)[C@H]2O)C(=O)NC1=O.O=P([O-])([O-])OC[C@H]1O[C@H](O[C@H]2O[C@H](CO)[C@@H](O)[C@H](O)[C@H]2O)[C@H](O)[C@@H](O)[C@@H]1O.[H+]
Status: approved, chemically balanced.
Comment: Cited by: "Properties of a trehalose phosphate synthetase from Mycobacterium smegmatis. Activation of the enzyme by polynucleotides and other polyanions." Lapp D., Patterson B.W., Elbein A.D. J. Biol. Chem. 246:4567-4579(1971)
Specific form of: a ribonucleoside 5'-diphosphate-alpha-D-glucose + D-glucose 6-phosphate = alpha,alpha-trehalose 6-phosphate + a ribonucleoside 5'-diphosphate + H(+) (RHEA:54132)

Enzymes curated in Swiss-Prot (16 proteins, 16 organisms):
- Mycobacterium tuberculosis (strain ATCC 25618 / H37Rv): otsA, Trehalose-6-phosphate synthase (P9WN11; experimental; PMID:12473104)
- Mycolicibacterium smegmatis (strain ATCC 700084 / mc(2)155) (Mycobacterium smegmatis): otsA, Trehalose-6-phosphate synthase (A0R4M9; experimental)
- Mycobacterium avium (strain 104): otsA, Trehalose-6-phosphate synthase (A0QAK7; by similarity)
- Mycobacterium bovis (strain ATCC BAA-935 / AF2122/97): otsA, Trehalose-6-phosphate synthase (Q7TWE1; by similarity)
- Mycobacterium bovis (strain BCG / Pasteur 1173P2): otsA, Trehalose-6-phosphate synthase (A1KPH5; by similarity)
- Mycobacterium leprae (strain TN): otsA, Trehalose-6-phosphate synthase (Q50167; by similarity)
- Mycobacterium marinum (strain ATCC BAA-535 / M): otsA, Trehalose-6-phosphate synthase (B2HHY2; by similarity)
- Mycobacterium sp. (strain JLS): otsA, Trehalose-6-phosphate synthase (A3Q6H9; by similarity)
- Mycobacterium sp. (strain KMS): otsA, Trehalose-6-phosphate synthase (A1UM30; by similarity)
- Mycobacterium sp. (strain MCS): otsA, Trehalose-6-phosphate synthase (Q1B321; by similarity)
- Mycobacterium tuberculosis (strain ATCC 25177 / H37Ra): otsA, Trehalose-6-phosphate synthase (A5U8G5; by similarity)
- Mycobacterium tuberculosis (strain CDC 1551 / Oshkosh): otsA, Trehalose-6-phosphate synthase (P9WN10; by similarity)
- Mycobacterium ulcerans (strain Agy99): otsA, Trehalose-6-phosphate synthase (A0PUT6; by similarity)
- Mycolicibacterium gilvum (strain PYR-GCK) (Mycobacterium gilvum (strain PYR-GCK)): otsA, Trehalose-6-phosphate synthase (A4T7Q6; by similarity)
- Mycolicibacterium paratuberculosis (strain ATCC BAA-968 / K-10) (Mycobacterium paratuberculosis): otsA, Trehalose-6-phosphate synthase (Q743L8; by similarity)
- Mycolicibacterium vanbaalenii (strain DSM 7251 / JCM 13017 / BCRC 16820 / KCTC 9966 / NRRL B-24157 / PYR-1) (Mycobacterium vanbaalenii): otsA, Trehalose-6-phosphate synthase (A1TFL3; by similarity)

Literature: PMID:12473104
